Pathway figure: CRP and mannan-binding lectin (MBL) on complement activation
Paper: Complement regulation in innate immunity and the acute-phase response: inhibition of mannan-binding lectin-initiated complement cytolysis by C-reactive protein (CRP). C Suankratay, et al. Clin Exp Immunol. 1998 Sep;113(3):353-359. PMC1905066, Fig. 5
Automatic matches of the figure's words to Homo sapiens gene names (unchecked): C1S, C1R, C2, C9, C3, ME2, CRP

Caption: Diagrammatic sketch of the effects of CRP and mannan-binding lectin (MBL) on complement activation, indicating the classical pathway (thin solid line), alternative pathway (dotted line) and lectin pathway (heavy solid line); arrows other than the directional indicators from CRP indicate enzymatic cleavages. CRP activates the classical pathway via C1q, but inhibits the alternative pathway by enhancing the interaction between H and C3b, displacing B from C3b and increasing inactivation of C3b by I. This latter effect predominates during complement activation by both MBL and CRP, and hence CRP inhibits C-dependent lysis initiated by MBL via the lectin pathway. It is not yet clear whether a divalent cation (e.g. Mg2+) is required for interactions of MBL with the MASP-1 and MASP-2 (M1 and M2).
